# clsB, cardiolipin synthase 2 (Escherichia coli K-12)

Lipid-related gene in the LIPID MAPS Proteome Database (LMP007565). Gene ID 945409. UniProt P0AA84.

Synonyms: ECK0778; JW0772; ybhO
Catalytic Activity: 2 Phosphatidylglycerol = diphosphatidylglycerol + glycerol. {ECO:0000255 HAMAP- Rule:MF_01917}.
Disruption Phenotype: Triple deletion of clsA, clsB and clsC results in a complete lack of cardiolipin, regardless of growth phase or growth conditions. {ECO:0000269 PubMed:22988102}.
Enzyme Regulation: Activated by phosphate. Inhibited by cardiolipin and phosphatidate. {ECO:0000269 PubMed:10634942}.
Function: Catalyzes the phosphatidyl group transfer from one phosphatidylglycerol molecule to another to form cardiolipin (CL) (diphosphatidylglycerol) and glycerol. Can also catalyze phosphatidyl group transfer to water to form phosphatidate. {ECO:0000255 HAMAP-Rule:MF_01917, ECO:0000269 PubMed:10634942, ECO:0000269 PubMed:22988102}.
Similarity: Belongs to the phospholipase D family. Cardiolipin synthase subfamily. ClsB sub-subfamily. {ECO:0000255 HAMAP- Rule:MF_01917}.
Similarity: Contains 2 PLD phosphodiesterase domains. {ECO:0000255 HAMAP-Rule:MF_01917}.
Subcellular Location: Cell membrane {ECO:0000305 PubMed:10634942}; Peripheral membrane protein {ECO:0000305 PubMed:10634942}.
KEGG pathways: Glycerophospholipid metabolism; Metabolic pathways
BioCyc pathways: cardiolipin biosynthesis I; phospholipid biosynthesis I
GO function: cardiolipin synthase activity (IDA); phospholipase D activity (IDA)
GO process: cardiolipin biosynthetic process (IMP)
GO component: membrane (IDA); plasma membrane (IEA)
Domains: Phospholipase D-like domain; Phospholipase D/Transphosphatidylase